Caption: The role of the PI3K/AKT signaling pathway in blood coagulation in SARS-CoV-2 infection. Endocytosis of ACE2 followed by SARS-CoV-2 attachment contributes to increased Ang II levels. In addition, elevated levels of thrombin and inflammatory cytokines, such as TNF-α, IL-6, IL-1, and TGF-β, have been detected during SARS-CoV-2 infection. Mentioned factors can activate the PI3K/AKT signaling pathway in platelets, leading to its over-activation and clot formation. In addition, PI3K/AKT signaling activation by mentioned factors contributes to increased tissue factor expression in endothelial cells. ACE2: angiotensin converting enzyme 2; Ang II: angiotensin II; IL: interleukin; PI3K: phosphatidyl-inositol-3-kinases; TGF-β: transforming growth factor β; TNF-α: tumor necrosis factor α
Paper: The probable role and therapeutic potential of the PI3K/AKT signaling pathway in SARS-CoV-2 induced coagulopathy. Mohammad Rafi Khezri, et al. Cell Mol Biol Lett. 2022;27:6. PMC8751460, F1
Pathway figure: Probable role and therapeutic potential of the PI3K/AKT signaling pathway in SARS-CoV-2 induced coagulopathy
